A mathematical model (Homo sapiens)

32. F2-11.1: MLC [cytosol] (s360) + MYPT1_PPase [cytosol] (s570) <=> MYPT1.MLC [cytosol] (s467)
   rate = c1 * ((1 + ratio) * Vmax * s360 * s570 / Km - Vmax * ratio * s467)
   with Km = 58.099 microMolar, ratio = 28.795, Vmax = 1.95 per sec
   GO:0017018, GO:0032027
33. F2-9.1: MLC [cytosol] (s360) + MYPT1_PPase [cytosol] (s351) <=> MYPT1.MLC [cytosol] (s470)
   rate = c1 * ((1 + ratio) * Vmax * s360 * s351 / Km - Vmax * ratio * s470)
   with Km = 16 microMolar, ratio = 7.5865, Vmax = 9.317 per sec
   GO:0017018, GO:0032027
34. F2-12.1: MLC [cytosol] (s359) + MYPT1_PPase [cytosol] (s570) <=> MYPT1.MLC [cytosol] (s477)
   rate = c1 * ((1 + ratio) * Vmax * s359 * s570 / Km - Vmax * ratio * s477)
   with Km = 58.099 microMolar, ratio = 28.795, Vmax = 1.95 per sec
   GO:0017018, GO:0032027
35. F2-10.1: MLC [cytosol] (s359) + MYPT1_PPase [cytosol] (s351) <=> MYPT1.MLC [cytosol] (s480)
   rate = c1 * ((1 + ratio) * Vmax * s351 * s359 / Km - Vmax * ratio * s480)
   with Km = 16 microMolar, ratio = 7.5865, Vmax = 9.317 per sec
   GO:0017018, GO:0032027
36. F2-11.2: MYPT1.MLC [cytosol] (s467) => MLC [cytosol] (s359) + MYPT1_PPase [cytosol] (s570)
   rate = c1 * Vmax * s467
   with Vmax = 1.95 per sec
   EC 3.1.3.53, KEGG R03151, GO:0050115
37. F2-9.2: MYPT1.MLC [cytosol] (s470) => MLC [cytosol] (s359) + MYPT1_PPase [cytosol] (s351)
   rate = c1 * Vmax * s470
   with Vmax = 9.317 per sec
   EC 3.1.3.53, KEGG R03151, GO:0050115
38. F2-12.2: MYPT1.MLC [cytosol] (s477) => MLC [cytosol] (s358) + MYPT1_PPase [cytosol] (s570)
   rate = c1 * Vmax * s477
   with Vmax = 1.95 per sec
   EC 3.1.3.53, KEGG R03151, GO:0050115
39. A1-5.1: thrombinR [cytosol] => sa40_degraded [cytosol]
   rate = c1 * kf * s55
   with kf = 0.00224 per sec
   GO:0030163
40. F2-10.2: MYPT1.MLC [cytosol] (s480) => MLC [cytosol] (s358) + MYPT1_PPase [cytosol] (s351)
   rate = c1 * Vmax * s480
   with Vmax = 9.317 per sec
   EC 3.1.3.53, KEGG R03151, GO:0050115
41. F1-1: MYPT1_PPase [cytosol] (s570) => MYPT1_PPase [cytosol] (s351)
   rate = c1 * kf * s570
   with kf = 0.2 per sec
   GO:0017020, GO:0006470
42. A1-3: G_sub_q_endsub__alpha__beta__gamma_ [cytosol] + thrombinR active [cytosol] <=> G_sub_q_endsub__alpha__beta__gamma__thrombinR active [cytosol]
   rate = c1 * (kf * s442 * s57 - kb * s441)
   with kf = 1 per uM per sec, kb = 0.006 per sec
   GO:0015057, GO:0004930
43. F2-7.1: MLC [cytosol] (s358) + MLCK [cytosol] <=> MLCK.MLC [cytosol] (s487)
   rate = c1 * ((1 + ratio) * Vmax * s289 * s358 / Km - Vmax * ratio * s487)
   with Km = 148.08 microMolar, ratio = 39.349, Vmax = 3.67 per sec
   GO:0032027, GO:0019901
44. F2-8.1: MLC [cytosol] (s359) + MLCK [cytosol] <=> MLCK.MLC [cytosol] (s491)
   rate = c1 * ((1 + ratio) * Vmax * s289 * s359 / Km - Vmax * ratio * s491)
   with Km = 148.08 microMolar, ratio = 39.349, Vmax = 3.67 per sec
   GO:0032027, GO:0019901
45. F2-7.2: MLCK.MLC [cytosol] (s487) => MLC [cytosol] (s359) + MLCK [cytosol]
   rate = c1 * Vmax * s487
   with Vmax = 3.67 per sec
   EC 2.7.11.18, KEGG R03150, GO:0004687
46. F2-8.2: MLCK.MLC [cytosol] (s491) => MLC [cytosol] (s360) + MLCK [cytosol]
   rate = c1 * Vmax * s491
   with Vmax = 3.67 per sec
   EC 2.7.11.18, KEGG R03150, GO:0004687
47. F2-5.1.1: MLC [cytosol] (s358) + MLCK.Ca_super_2_plus__endsuper_.CaM [cytosol] <=> MLCK.Ca_super_2_plus__endsuper_.CaM.MLC [cytosol] (s551)
   rate = c1 * ((1 + ratio) * Vmax * s292 * s358 / Km - Vmax * ratio * s551)
   with Km = 10.019 microMolar, ratio = 1.7299, Vmax = 3.67 per sec
   GO:0032027, KEGG R03150
48. F2-5.2.1: MLC [cytosol] (s358) + MLCK.2Ca_super_2_plus__endsuper_.CaM [cytosol] <=> MLCK.2Ca_super_2_plus__endsuper_.CaM.MLC [cytosol] (s539)
   rate = c1 * ((1 + ratio) * Vmax * s293 * s358 / Km - Vmax * ratio * s539)
   with Km = 10.019 microMolar, ratio = 1.7299, Vmax = 3.67 per sec
   GO:0032027, KEGG R03150
49. A1-4: G_sub_q_endsub__alpha__beta__gamma__thrombinR active [cytosol] + GTP [cytosol] => G_sub_q_endsub__alpha_.GTP [cytosol] + thrombinR [cytosol] + GDP [cytosol] + G_beta__gamma__2 [cytosol]
   rate = c1 * kf * s48 * s441
   with kf = 0.01 per uM per sec
   GO:0031684, GO:0003924
50. F2-5.3.1: MLC [cytosol] (s358) + MLCK.3Ca_super_2_plus__endsuper_.CaM [cytosol] <=> MLCK.3Ca_super_2_plus__endsuper_.CaM.MLC [cytosol] (s520)
   rate = c1 * ((1 + ratio) * Vmax * s294 * s358 / Km - Vmax * ratio * s520)
   with Km = 10.019 microMolar, ratio = 1.7299, Vmax = 3.67 per sec
   GO:0032027, KEGG R03150
51. F2-5.4.1: MLC [cytosol] (s358) + MLCK.4Ca_super_2_plus__endsuper_.CaM [cytosol] <=> MLCK.4Ca_super_2_plus__endsuper_.CaM.MLC [cytosol] (s513)
   rate = c1 * ((1 + ratio) * Vmax * s295 * s358 / Km - Vmax * ratio * s513)
   with Km = 10.019 microMolar, ratio = 1.7299, Vmax = 3.67 per sec
   GO:0032027, KEGG R03150
52. F2-6.1.1: MLC [cytosol] (s359) + MLCK.Ca_super_2_plus__endsuper_.CaM [cytosol] <=> MLCK.Ca_super_2_plus__endsuper_.CaM.MLC [cytosol] (s546)
   rate = c1 * ((1 + ratio) * Vmax * s292 * s359 / Km - Vmax * ratio * s546)
   with Km = 10.019 microMolar, ratio = 1.7299, Vmax = 3.67 per sec
   GO:0032027, KEGG R03150
53. F2-6.2.1: MLC [cytosol] (s359) + MLCK.2Ca_super_2_plus__endsuper_.CaM [cytosol] <=> MLCK.2Ca_super_2_plus__endsuper_.CaM.MLC [cytosol] (s526)
   rate = c1 * ((1 + ratio) * Vmax * s293 * s359 / Km - Vmax * ratio * s526)
   with Km = 10.019 microMolar, ratio = 1.7299, Vmax = 3.67 per sec
   GO:0032027, KEGG R03150
54. F2-6.3.1: MLC [cytosol] (s359) + MLCK.3Ca_super_2_plus__endsuper_.CaM [cytosol] <=> MLCK.3Ca_super_2_plus__endsuper_.CaM.MLC [cytosol] (s512)
   rate = c1 * ((1 + ratio) * Vmax * s294 * s359 / Km - Vmax * ratio * s512)
   with Km = 10.019 microMolar, ratio = 1.7299, Vmax = 3.67 per sec
   GO:0032027, KEGG R03150
55. F2-6.4.1: MLC [cytosol] (s359) + MLCK.4Ca_super_2_plus__endsuper_.CaM [cytosol] <=> MLCK.4Ca_super_2_plus__endsuper_.CaM.MLC [cytosol] (s506)
   rate = c1 * ((1 + ratio) * Vmax * s295 * s359 / Km - Vmax * ratio * s506)
   with Km = 10.019 microMolar, ratio = 1.7299, Vmax = 3.67 per sec
   GO:0032027, KEGG R03150
56. F2-6.4.2: MLCK.4Ca_super_2_plus__endsuper_.CaM.MLC [cytosol] (s506) => MLC [cytosol] (s360) + MLCK.4Ca_super_2_plus__endsuper_.CaM [cytosol]
   rate = c1 * Vmax * s506
   with Vmax = 3.67 per sec
   EC 2.7.11.18, KEGG R03150, GO:0004687
57. F2-5.4.2: MLCK.4Ca_super_2_plus__endsuper_.CaM.MLC [cytosol] (s513) => MLC [cytosol] (s359) + MLCK.4Ca_super_2_plus__endsuper_.CaM [cytosol]
   rate = c1 * Vmax * s513
   with Vmax = 3.67 per sec
   EC 2.7.11.18, KEGG R03150, GO:0004687
58. F2-6.3.2: MLCK.3Ca_super_2_plus__endsuper_.CaM.MLC [cytosol] (s512) => MLC [cytosol] (s360) + MLCK.3Ca_super_2_plus__endsuper_.CaM [cytosol]
   rate = c1 * Vmax * s512
   with Vmax = 3.67 per sec
   EC 2.7.11.18, KEGG R03150, GO:0004687
59. F2-5.3.2: MLCK.3Ca_super_2_plus__endsuper_.CaM.MLC [cytosol] (s520) => MLC [cytosol] (s359) + MLCK.3Ca_super_2_plus__endsuper_.CaM [cytosol]
   rate = c1 * Vmax * s520
   with Vmax = 3.67 per sec
   EC 2.7.11.18, KEGG R03150, GO:0004687
60. A1-6: G_sub_12_endsub__alpha_.GTP [cytosol] => G_sub_12_endsub__alpha_.GDP [cytosol]
   rate = c1 * kf * s439
   with kf = 0.0133 per sec
   GO:0003924
61. F2-6.2.2: MLCK.2Ca_super_2_plus__endsuper_.CaM.MLC [cytosol] (s526) => MLC [cytosol] (s360) + MLCK.2Ca_super_2_plus__endsuper_.CaM [cytosol]
   rate = c1 * Vmax * s526
   with Vmax = 3.67 per sec
   EC 2.7.11.18, KEGG R03150, GO:0004687
62. F2-5.2.2: MLCK.2Ca_super_2_plus__endsuper_.CaM.MLC [cytosol] (s539) => MLC [cytosol] (s359) + MLCK.2Ca_super_2_plus__endsuper_.CaM [cytosol]
   rate = c1 * Vmax * s539
   with Vmax = 3.67 per sec
   EC 2.7.11.18, KEGG R03150, GO:0004687
63. F2-6.1.2: MLCK.Ca_super_2_plus__endsuper_.CaM.MLC [cytosol] (s546) => MLC [cytosol] (s360) + MLCK.Ca_super_2_plus__endsuper_.CaM [cytosol]
   rate = c1 * Vmax * s546
   with Vmax = 3.67 per sec
   EC 2.7.11.18, KEGG R03150, GO:0004687
64. F2-5.1.2: MLCK.Ca_super_2_plus__endsuper_.CaM.MLC [cytosol] (s551) => MLC [cytosol] (s359) + MLCK.Ca_super_2_plus__endsuper_.CaM [cytosol]
   rate = c1 * Vmax * s551
   with Vmax = 3.67 per sec
   EC 2.7.11.18, KEGG R03150, GO:0004687
65. D3-3: Ca_super_2_plus__endsuper_ ext [Default] <=> Ca_super_2_plus__endsuper_ [cytosol]
   modifier: Ca_super_2_plus__endsuper_ ext leak [cytosol] (raises the rate)
   rate = c1 * g * s556 * (s267 - s135)
   with g = 0.01 per uM per sec
   GO:0006816
66. D3-2: Ca_super_2_plus__endsuper_ store [ER] <=> Ca_super_2_plus__endsuper_ [cytosol]
   modifier: Ca_super_2_plus__endsuper_ int leak [cytosol] (raises the rate)
   rate = c1 * g * s557 * (s172 - s135)
   with g = 0.01 per uM per sec
   GO:0006816
67. A1-7: G_beta__gamma__1 [cytosol] + G_sub_12_endsub__alpha_.GDP [cytosol] => G_sub_12_endsub__alpha__beta__gamma_ [cytosol]
   rate = c1 * kf * s410 * s438
   with kf = 0.01 per uM per sec
   GO:0031684
68. A2-2.1: RGS [cytosol] (s93) + G_sub_q_endsub__alpha_.GTP [cytosol] <=> RGS [cytosol] (s184)
   rate = c1 * ((1 + ratio) * Vmax * s187 * s93 / Km - ratio * Vmax * s184)
   with Km = 0.05 microMolar, ratio = 23.51, Vmax = 0.0102 per sec
   GO:0016299
69. A1-9: G_beta__gamma__2 [cytosol] + G_sub_q_endsub__alpha_.GDP [cytosol] => G_sub_q_endsub__alpha__beta__gamma_ [cytosol]
   rate = c1 * kf * s421 * s440
   with kf = 0.01 per uM per sec
   GO:0031684
70. B1-1: G_sub_12_endsub__alpha_.GTP [cytosol] + p115RhoGEF [cytosol] <=> p115RhoGEF.GTP_alpha_ [cytosol]
   rate = c1 * (kf * s439 * s98 - kb * s436)
   with kf = 20 per uM per sec, kb = 0.1 per sec
   GO:0005515
71. B2-1.1: Rho.GDP [cytosol] => Rho.GTP [cytosol]
   modifier: p115RhoGEF.GTP_alpha_ [cytosol] (raises the rate)
   rate = c1 * Vmax * s231 * s436 / (Km + s214)
   with Km = 0.015 microMolar, Vmax = 0.052 per sec
   GO:0005089
72. B2-2.1: p115RhoGEF [cytosol] + Rho.GDP [cytosol] <=> Rho_GEF [cytosol]
   rate = c1 * ((1 + ratio) * Vmax * s98 * s231 / Km - Vmax * ratio * s233)
   with Km = 2 microMolar, ratio = 4, Vmax = 0.04 per sec
   GO:0005089
73. B2-3.1: RhoGAP [cytosol] + Rho.GTP [cytosol] <=> Rho_GAP [cytosol]
   rate = c1 * ((1 + ratio) * Vmax * s118 * s214 / Km - Vmax * ratio * s213)
   with Km = 2.83 microMolar, ratio = 13.246, Vmax = 0.993 per sec
   GO:0035024
74. B2-1.2: Rho_GEF [cytosol] => Rho.GTP [cytosol] + p115RhoGEF [cytosol]
   rate = c1 * Vmax * s233
   with Vmax = 0.04 per sec
   GO:0005089
75. B2-3.2: Rho_GAP [cytosol] => Rho.GDP [cytosol] + RhoGAP [cytosol]
   rate = c1 * Vmax * s213
   with Vmax = 0.9933 per sec
   GO:0035024
76. A2-2.2: RGS [cytosol] (s184) => G_sub_q_endsub__alpha_.GDP [cytosol] + RGS [cytosol] (s93)
   rate = c1 * Vmax * s184
   with Vmax = 0.0102 per sec
   GO:0016299
77. B1-2: p115RhoGEF.GTP_alpha_ [cytosol] => G_sub_12_endsub__alpha_.GDP [cytosol] + p115RhoGEF [cytosol]
   rate = c1 * kf * s436
   with kf = 0.0117 per sec
   GO:0005089
78. B1-3: Rho.GTP [cytosol] => Rho.GDP [cytosol]
   rate = c1 * kf * s214
   with kf = 0.0003667 per sec
   GO:0003924
79. B1-4: Rho-kinase [cytosol] + Rho.GTP [cytosol] <=> Rho.GTP.Rho-kinase [cytosol]
   rate = c1 * (kf * s124 * s214 - kb * s252)
   with kf = 10 per uM per sec, kb = 0.5 per sec
   GO:0035025
80. A2-1.2: thrombin_R [cytosol] => thrombinR active [cytosol] + thrombin_ligand [Default] + thrombin [Default]
   rate = c1 * Vmax * s174
   with Vmax = 15 per sec
   EC 3.4.21.5, GO:0015057
81. A1-1: G_sub_12_endsub__alpha__beta__gamma_ [cytosol] + thrombinR active [cytosol] <=> G_sub_12_endsub__alpha__beta__gamma__thrombinR active [cytosol]
   rate = c1 * (kf * s437 * s57 - kb * s435)
   with kf = 1 per uM per sec, kb = 0.006 per sec
   GO:0015057, GO:0004930
82. A1-8: G_sub_q_endsub__alpha_.GTP [cytosol] => G_sub_q_endsub__alpha_.GDP [cytosol]
   rate = c1 * kf * s187
   with kf = 0.0133 per sec
   GO:0003924
83. A1-5.2: thrombinR active [cytosol] => sa40_degraded [cytosol]
   rate = c1 * kf * s57
   with kf = 0.00224 per sec
   GO:0030163
84. C1-2: G_sub_q_endsub__alpha_.GTP [cytosol] + PLC_beta_.Ca_super_2_plus__endsuper_ [cytosol] <=> PLC_beta_.G_sub_q_endsub__alpha_.GTP.Ca_super_2_plus__endsuper_ [cytosol]
   rate = c1 * (kf * s187 * s569 - kb * s564)
   with kf = 25.201 per uM per sec, kb = 1 per sec
   GO:0007200, GO:0001965
85. C1-3: PLC_beta_ [cytosol] + G_sub_q_endsub__alpha_.GTP [cytosol] <=> PLC_beta_.G_sub_q_endsub__alpha_.GTP [cytosol]
   rate = c1 * (kf * s424 * s187 - kb * s443)
   with kf = 2.5201 per uM per sec, kb = 1 per sec
   GO:0001965, GO:0007200
86. C1-4: Ca_super_2_plus__endsuper_ [cytosol] + PLC_beta_.G_sub_q_endsub__alpha_.GTP [cytosol] <=> PLC_beta_.G_sub_q_endsub__alpha_.GTP.Ca_super_2_plus__endsuper_ [cytosol]
   rate = c1 * (kf * s135 * s443 - kb * s564)
   with kf = 30 per uM per sec, kb = 1 per sec
   GO:0007200
87. C1-1: PLC_beta_ [cytosol] + Ca_super_2_plus__endsuper_ [cytosol] <=> PLC_beta_.Ca_super_2_plus__endsuper_ [cytosol]
   rate = c1 * (kf * s424 * s135 - kb * s569)
   with kf = 3 per uM per sec, kb = 1 per sec
   GO:0007202, GO:0005509
88. C1-5: PLC_beta_.G_sub_q_endsub__alpha_.GTP.Ca_super_2_plus__endsuper_ [cytosol] => PLC_beta_.Ca_super_2_plus__endsuper_ [cytosol] + G_sub_q_endsub__alpha_.GDP [cytosol]
   rate = c1 * kf * s564
   with kf = 0.0133 per sec
   GO:0003924
89. C2-1.1: PLC_beta_.Ca_super_2_plus__endsuper_ [cytosol] + PIP2 [cytosol] <=> PLC_beta_.Ca.PIP2 [cytosol]
   rate = c1 * ((1 + ratio) * Vmax * s569 * s151 / Km - ratio * Vmax * s568)
   with Km = 19.841 microMolar, ratio = 4, Vmax = 10 per sec
   KEGG R03435, GO:0007202, GO:0005546
90. C2-2.1: PLC_beta_.G_sub_q_endsub__alpha_.GTP.Ca_super_2_plus__endsuper_ [cytosol] + PIP2 [cytosol] <=> PLC_beta_.G_sub_q_endsub_.GTP.Ca.PIP2 [cytosol]
   rate = c1 * ((1 + ratio) * Vmax * s564 * s151 / Km - ratio * Vmax * s567)
   with Km = 5 microMolar, ratio = 4, Vmax = 48 per sec
   KEGG R03435, GO:0004435, GO:0005546
91. C2-1.2: PLC_beta_.Ca.PIP2 [cytosol] => IP3 [cytosol] + DAG [cytosol] + PLC_beta_.Ca_super_2_plus__endsuper_ [cytosol]
   rate = c1 * Vmax * s568
   with Vmax = 10 per sec
   EC 3.1.4.11, KEGG R03435, GO:0004435
92. C2-2.2: PLC_beta_.G_sub_q_endsub_.GTP.Ca.PIP2 [cytosol] => DAG [cytosol] + IP3 [cytosol] + PLC_beta_.G_sub_q_endsub__alpha_.GTP.Ca_super_2_plus__endsuper_ [cytosol]
   rate = c1 * Vmax * s567
   with Vmax = 48 per sec
   EC 3.1.4.11, KEGG R03435, GO:0004435
93. C1-6: DAG [cytosol] => PC [cytosol]
   rate = c1 * kf * s153
   with kf = 0.15 per sec
   GO:0046340
94. C1-7: IP3 [cytosol] => Inositol [cytosol]
   rate = c1 * kf * s152
   with kf = 2.5 per sec
   GO:0032957
95. C1-8: IP3R [cytosol] + 3 IP3 [cytosol] <=> 3IP3.IP3R [cytosol]
   rate = c1 * (kf * s152 * s152 * s152 * s171 - kb * s173)
   with kf = 0.1 per uM3 per sec, kb = 10 per sec
   GO:0005220
96. D3-1: Ca_super_2_plus__endsuper_ store [ER] <=> Ca_super_2_plus__endsuper_ [cytosol]
   modifier: 3IP3.IP3R [cytosol] (raises the rate)
   rate = c1 * g * s173 * (s172 - s135)
   with g = 150 per uM per sec
   GO:0005220, GO:0015085
97. D1-2: 2Ca_super_2_plus__endsuper_ .Ca_super_2_plus__endsuper_ trunsp [cytosol] => 2 Ca_super_2_plus__endsuper_ store [ER] + Ca_super_2_plus__endsuper_ trunsp [cytosol]
   rate = c1 * kf * s444
   with kf = 1 per sec
   GO:0006816
98. D1-3: CaM [cytosol] + Ca_super_2_plus__endsuper_ [cytosol] <=> Ca_super_2_plus__endsuper_.CaM [cytosol]
   rate = c1 * (kf * s276 * s135 - kb * s277)
   with kf = 10 per uM per sec, kb = 50 per sec
   GO:0005516, GO:0005509
99. D1-4: Ca_super_2_plus__endsuper_.CaM [cytosol] + Ca_super_2_plus__endsuper_ [cytosol] <=> 2Ca_super_2_plus__endsuper_.CaM [cytosol]
   rate = c1 * (kf * s277 * s135 - kb * s278)
   with kf = 10 per uM per sec, kb = 45 per sec
   GO:0005509
100. D1-6: 3Ca_super_2_plus__endsuper_.CaM [cytosol] + Ca_super_2_plus__endsuper_ [cytosol] <=> 4Ca_super_2_plus__endsuper_.CaM [cytosol]
   rate = c1 * (kf * s279 * s135 - kb * s280)
   with kf = 10 per uM per sec, kb = 500 per sec
   GO:0005509
101. D1-5: 2Ca_super_2_plus__endsuper_.CaM [cytosol] + Ca_super_2_plus__endsuper_ [cytosol] <=> 3Ca_super_2_plus__endsuper_.CaM [cytosol]
   rate = c1 * (kf * s278 * s135 - kb * s279)
   with kf = 10 per uM per sec, kb = 170 per sec
   GO:0005509
102. D1-10: 4Ca_super_2_plus__endsuper_.CaM [cytosol] + MLCK [cytosol] <=> MLCK.4Ca_super_2_plus__endsuper_.CaM [cytosol]
   rate = c1 * (kf * s280 * s289 - kb * s295)
   with kf = 10 per uM per sec, kb = 0.01 per sec
   GO:0019901
103. D1-9: 3Ca_super_2_plus__endsuper_.CaM [cytosol] + MLCK [cytosol] <=> MLCK.3Ca_super_2_plus__endsuper_.CaM [cytosol]
   rate = c1 * (kf * s279 * s289 - kb * s294)
   with kf = 10 per uM per sec, kb = 0.01 per sec
   GO:0019901
104. D1-8: 2Ca_super_2_plus__endsuper_.CaM [cytosol] + MLCK [cytosol] <=> MLCK.2Ca_super_2_plus__endsuper_.CaM [cytosol]
   rate = c1 * (kf * s278 * s289 - kb * s293)
   with kf = 0.1 per uM per sec, kb = 0.45 per sec
   GO:0019901
105. D1-7: Ca_super_2_plus__endsuper_.CaM [cytosol] + MLCK [cytosol] <=> MLCK.Ca_super_2_plus__endsuper_.CaM [cytosol]
   rate = c1 * (kf * s277 * s289 - kb * s292)
   with kf = 0.1 per uM per sec, kb = 0.5 per sec
   GO:0019901
106. E1-1: PKC [cytosol] <=> PKC active1 [cytosol]
   rate = c1 * (kf * s309 - kb * s310)
   with kf = 1 per sec, kb = 50 per sec
   GO:0007205
107. E1-3: PKC [cytosol] + DAG [cytosol] <=> PKC.DAG [cytosol]
   rate = c1 * (kf * s309 * s153 - kb * s311)
   with kf = 0.0003 per uM per sec, kb = 0.1 per sec
   GO:0005080, GO:0019992, GO:0008426
108. E1-5: PKC.Ca_super_2_plus__endsuper_ [cytosol] <=> PKC active_2 [cytosol]
   rate = c1 * (kf * s566 - kb * s314)
   with kf = 1.2705 per sec, kb = 3.5026 per sec
   GO:0007205
109. E1-4: PKC [cytosol] + Ca_super_2_plus__endsuper_ [cytosol] <=> PKC.Ca_super_2_plus__endsuper_ [cytosol]
   rate = c1 * (kf * s309 * s135 - kb * s566)
   with kf = 0.3 per uM per sec, kb = 0.5 per sec
   GO:0005509, GO:0005080
110. D2-1.2: Ca_super_2_plus__endsuper_  pump.Ca_super_2_plus__endsuper_ [cytosol] => Ca_super_2_plus__endsuper_ pump [cytosol] + Ca_super_2_plus__endsuper_ ext [Default]
   rate = c1 * Vmax * s446
   with Vmax = 4.9 per sec
   GO:0051928

Rules and equations
- PhosphorylatedMLC = s359 + s360

Events
- event_0000001: when time >= 300, set s2 = 0.01

This is maeda1 (SBML model, repository ICB-DCM/solverstudy).

Organism: Homo sapiens (part 2 of 2)